Carotid atherosclerotic plaques
Organism: Homo sapiens
Source: Vesiclepedia, tissue

Members (142):
1. 2, A1BG, A2M, ACTA2, ACTB, ACTN1, ACTR2, ACTR3, ADH1B, ALB, ALDOA, ANXA1, ANXA11, ANXA2, ANXA4, ANXA5, ANXA6, ANXA7, AOC3, APCS, APOA1, APOB, APOD, APOE, APOH, ATP1A1, ATP6V0D1, ATP6V1A, BCAP31, BDKRB2, C1QB, C1QC, C3, C4A, C4B, C4BPA, C9, CA1, CANX, CAP1, CAPG, CAPZA1, CAT, CD14, CD36, CDH13, CFH, CFL1, CLIC1, CLTC
2. CLU, CTSD, DDOST, EEF1A1, EEF2, ENO1, EPHX1, ERAP1, ERLIN2, ERP29, EZR, F2, FGA, FGB, FGG, FLNA, FN1, FTH1, FTL, GAPDH, GNAI2, GNB1, GPI, GSN, GSTP1, HBA2, HBB, HBD, HLA-DPB1, HLA-DQA2, HLA-DRB3, HP, HPX, HSP90B1, HSPA5, HSPA8, HSPB1, HSPD1, ITGAV, ITGAX, ITGB1, ITGB2, ITIH4, LAMP1, LDHA, LDHB, LGALS3BP, LUM, LYZ, MDH2
3. MFGE8, MT-CO2, MVP, MYH10, MYH11, MYH9, MYL6, P4HB, PDIA3, PDIA6, PFN1, PGK1, PKM, PLG, PPIA, PPIB, PRDX1, PRDX2, PTGS2, RAB1A, RPN1, SERPINA1, SERPINB1, SERPINC1, SERPING1, SLC4A1, SOD2, TAGLN, TAGLN2, TF, TPI1, TTR, TUBA1A, TUBA1B, TUBA1C, TXNDC5, VCL, VCP, VDAC3, VIM, VTN, YWHAE